Reaction: beta-amyrin (MNXM1077) + Reduced flavin (MNXM728242) + O2 (MNXM735438) = maniladiol (MNXM127685) + Flavin (MNXM729101) + H2O (WATER)
Not balanced or not checked.
Compounds:
- beta-amyrin (MNXM1077; chebi:10352), C30H50O, charge 0, SMILES CC1(C)CC[C@]2(C)CC[C@]3(C)C(=CC[C@@H]4[C@@]5(C)CC[C@H](O)C(C)(C)[C@@H]5CC[C@]43C)[C@@H]2C1
- Reduced flavin (MNXM728242; seedM:cpd21035), C12H11N4O2*, charge 0, SMILES [*]N1C2=CC(C)=C(C)C=C2NC2C(=O)NC(=O)N=C21
- O2 (MNXM735438; chebi:15379), O2, charge 0, SMILES O=O
- maniladiol (MNXM127685; chebi:138945), C30H50O2, charge 0, SMILES CC1(C)CC[C@]2(C)[C@@H](O)C[C@]3(C)C(=CC[C@@H]4[C@@]5(C)CC[C@H](O)C(C)(C)[C@@H]5CC[C@]43C)[C@@H]2C1
- Flavin (MNXM729101; seedM:cpd11630), C12H9N4O2*, charge 0, SMILES [*]N1C2=CC(C)=C(C)C=C2N=C2C(=O)NC(=O)N=C21
- H2O (WATER; mnx:WATER), H2O, charge 0, SMILES [H]O[H]

The same reaction in each source database:
- ModelSEED: O2 + beta-Amyrin + Reduced flavin = H2O + H+ + Flavin + 16beta-hydroxy-beta-amyrin

Names: beta-amyrin 16beta-monooxygenase
EC numbers: 1.14.14.63 (beta-amyrin 16beta-monooxygenase)
Source identifiers: ModelSEED rxn41938
MetaNetX MNXR184327
